Organism: Rattus norvegicus (Rat)

Member: UDP-N-acetylglucosamine--peptide N-acetylglucosaminyltransferase 110 kDa subunit, gene Ogt, UniProt P56558, EC 2.4.1.255
  L-seryl-[protein] + UDP-N-acetyl-alpha-D-glucosamine = 3-O-(N-acetyl-beta-D-glucosaminyl)-L-seryl-[protein] + UDP + H(+) [RHEA:48904] PMID:10542233, PMID:24995978
  L-threonyl-[protein] + UDP-N-acetyl-alpha-D-glucosamine = 3-O-(N-acetyl-beta-D-glucosaminyl)-L-threonyl-[protein] + UDP + H(+) [RHEA:48908] PMID:10542233, PMID:24995978
  Regulation: Inhibited by UDP, UTP and UDP-GlcNAc; 50 mM NaCl or KCl inhibit activity about 70%.
  Location: Cytoplasm. Nucleus. Cell membrane. Mitochondrion membrane. Cell projection
  Function: Catalyzes the transfer of a single N-acetylglucosamine from UDP-GlcNAc to a serine or threonine residue in cytoplasmic and nuclear proteins resulting in their modification with a beta-linked N-acetylglucosamine (O-GlcNAc) (PubMed:10542233, PubMed:24995978). Glycosylates a large and diverse number of proteins including histone H2B, AKT1, AMPK, ATG4B, CAPRIN1, EZH2, FNIP1, GSDMD, KRT7, LMNA, LMNB1, LMNB2, RPTOR, HOXA1, PFKL, KMT2E/MLL5, MAPT/TAU, TET2, RBL2, RET, NOD2 and HCFC1 (PubMed:10542233). Can regulate their cellular processes via cross-talk between glycosylation and phosphorylation or by affecting proteolytic processing (By similarity). Involved in insulin resistance in muscle and adipocyte cells via glycosylating insulin signaling components and inhibiting the 'Thr-308' phosphorylation of AKT1, enhancing IRS1 phosphorylation and attenuating insulin signaling (PubMed:18288188). Involved in glycolysis regulation by mediating glycosylation of 6-phosphofructokinase PFKL, inhibiting its activity (By similarity). Plays a key role in chromatin structure by mediating O-GlcNAcylation of 'Ser-112' of histone H2B: recruited to CpG-rich transcription start sites of active genes via its interaction with TET proteins (TET1, TET2 or TET3) (By similarity). As part of the NSL complex indirectly involved in acetylation of nucleosomal histone H4 on several lysine residues (By similarity). O-GlcNAcylation of 'Ser-75' of EZH2 increases its stability, and facilitating the formation of H3K27me3 by the PRC2/EED-EZH2 complex (By similarity). Stabilizes KMT2E/MLL5 by mediating its glycosylation, thereby preventing KMT2E/MLL5 ubiquitination (By similarity). Regulates circadian oscillation of the clock genes and glucose homeostasis in the liver (By similarity). Stabilizes clock proteins BMAL1 and CLOCK through O-glycosylation, which prevents their ubiquitination and subsequent degradation (By similarity). Promotes the CLOCK-BMAL1-mediated transcription of genes in the negative loop of the circadian clock such as PER1/2 and CRY1/2 (By similarity). O-glycosylates HCFC1 and regulates its proteolytic processing and transcriptional activity (By similarity). Component of a THAP1/THAP3-HCFC1-OGT complex that is required for the regulation of the transcriptional activity of RRM1 (By similarity). Regulates mitochondrial motility in neurons by mediating glycosylation of TRAK1 (PubMed:24995978). Promotes autophagy by mediating O-glycosylation of ATG4B (By similarity). Acts as a regulator of mTORC1 signaling by mediating O-glycosylation of RPTOR and FNIP1: O-GlcNAcylation of RPTOR in response to glucose sufficiency promotes activation of the mTORC1 complex (By similarity).
  Evidence for the pathway: experimental (PMID:24995978)
Member: Dolichyl-diphosphooligosaccharide--protein glycosyltransferase subunit 4, gene Ost4, UniProt B0BLS0
  Location: Endoplasmic reticulum. Endoplasmic reticulum membrane; Single-pass type III membrane protein
  Function: Subunit of the oligosaccharyl transferase (OST) complex that catalyzes the initial transfer of a defined glycan (Glc(3)Man(9)GlcNAc(2) in eukaryotes) from the lipid carrier dolichol-pyrophosphate to an asparagine residue within an Asn-Xaa-Ser/Thr consensus motif in nascent polypeptide chains, the first step in protein N-glycosylation. N-glycosylation occurs cotranslationally and the complex associates with the Sec61 complex at the channel-forming translocon complex that mediates protein translocation across the endoplasmic reticulum (ER). All subunits are required for a maximal enzyme activity. Specifically involved in maintaining stability of STT3A-containing OST complexes.
  Evidence for the pathway: by similarity
Member: Oligosaccharyltransferase complex subunit OSTC, gene Ostc, UniProt B0K025
  Location: Endoplasmic reticulum. Membrane; Multi-pass membrane protein
  Function: Subunit of STT3A-containing oligosaccharyl transferase (OST-A) complex that catalyzes the initial transfer of a defined glycan (Glc(3)Man(9)GlcNAc(2) in eukaryotes) from the lipid carrier dolichol-pyrophosphate to an asparagine residue within an Asn-Xaa-Ser/Thr consensus motif in nascent polypeptide chains, the first step in protein N-glycosylation. N-glycosylation occurs cotranslationally and the complex associates with the Sec61 complex at the channel-forming translocon complex that mediates protein translocation across the endoplasmic reticulum (ER). Within the OST-A complex, acts as an adapter that anchors the OST-A complex to the Sec61 complex. May be involved in N-glycosylation of APP (amyloid-beta precursor protein). Can modulate gamma-secretase cleavage of APP by enhancing endoprotelysis of PSEN1.
  Evidence for the pathway: by similarity
Member: GDP-fucose protein O-fucosyltransferase 1, gene Pofut1, UniProt Q6EV70, EC 2.4.1.221
  L-seryl-[protein] + GDP-beta-L-fucose => 3-O-(alpha-L-fucosyl)-L-seryl-[protein] + GDP + H(+) [RHEA:63644] PMID:9023546
  L-threonyl-[protein] + GDP-beta-L-fucose => 3-O-(alpha-L-fucosyl)-L-threonyl-[protein] + GDP + H(+) [RHEA:70491] PMID:9023546
  Regulation: Activated by manganese and, to a lesser extent, by calcium.
  Location: Endoplasmic reticulum
  Function: Catalyzes the reaction that attaches fucose through an O-glycosidic linkage to a conserved serine or threonine residue found in the consensus sequence C2-X(4,5)-[S/T]-C3 of EGF domains, where C2 and C3 are the second and third conserved cysteines. Specifically uses GDP-fucose as donor substrate and proper disulfide pairing of the substrate EGF domains is required for fucose transfer. Fucosylates AGRN and determines its ability to cluster acetylcholine receptors (AChRs) (By similarity). Plays a crucial role in NOTCH signaling. Initial fucosylation of NOTCH by POFUT1 generates a substrate for FRINGE/RFNG, an acetylglucosaminyltransferase that can then extend the fucosylation on the NOTCH EGF repeats. This extended fucosylation is required for optimal ligand binding and canonical NOTCH signaling induced by DLL1 or JAGGED1.
  Evidence for the pathway: experimental (PMID:15653671, PMID:9023546)
Member: GDP-fucose protein O-fucosyltransferase 3, gene Pofut3, UniProt Q5F2L1, EC 2.4.1.221, 2.4.1.-
  L-threonyl-[protein] + GDP-beta-L-fucose => 3-O-(alpha-L-fucosyl)-L-threonyl-[protein] + GDP + H(+) [RHEA:70491]
  L-seryl-[protein] + GDP-beta-L-fucose => 3-O-(alpha-L-fucosyl)-L-seryl-[protein] + GDP + H(+) [RHEA:63644]
  Location: Endoplasmic reticulum membrane; Single-pass type II membrane protein
  Function: Protein O-fucosyltransferase that specifically catalyzes O-fucosylation of serine or threonine residues in EMI domains of target proteins, such as MMRN1, MMRN2 and EMID1. Attaches fucose through an O-glycosidic linkage. O-fucosylation of EMI domain-containing proteins may be required for facilitating protein folding and secretion. May also show alpha-(1,3)-fucosyltransferase activity toward the innermost N-acetyl glucosamine (GlcNAc) residue in biantennary N-glycan acceptors. However, this was tested with a library of synthetic substrates and this activity is unsure in vivo (By similarity). May be involved in biosynthesis of Lewis X-carrying biantennary N-glycans that regulate neuron stem cell self-renewal during brain development (By similarity).
  Evidence for the pathway: by similarity
Member: GDP-fucose protein O-fucosyltransferase 4, gene Pofut4, UniProt Q68FV3, EC 2.4.1.221, 2.4.1.-
  L-threonyl-[protein] + GDP-beta-L-fucose => 3-O-(alpha-L-fucosyl)-L-threonyl-[protein] + GDP + H(+) [RHEA:70491]
  L-seryl-[protein] + GDP-beta-L-fucose => 3-O-(alpha-L-fucosyl)-L-seryl-[protein] + GDP + H(+) [RHEA:63644]
  Location: Endoplasmic reticulum membrane; Single-pass type II membrane protein
  Function: Protein O-fucosyltransferase that specifically catalyzes O-fucosylation of serine or threonine residues in EMI domains of target proteins, such as MMRN1, MMRN2 and EMID1. Attaches fucose through an O-glycosidic linkage. O-fucosylation of EMI domain-containing proteins may be required for facilitating protein folding and secretion. Also shows minor alpha-(1,3)-fucosyltransferase activity toward activity toward biantennary N-glycan acceptors. However, this was tested with a library of synthetic substrates and this activity is unsure in vivo.
  Evidence for the pathway: by similarity
Member: Protein O-glucosyltransferase 1, gene Poglut1, UniProt G3V9D0, EC 2.4.1.376, 2.4.2.63
  L-seryl-[EGF-like domain protein] + UDP-alpha-D-xylose = 3-O-(beta-D-xylosyl)-L-seryl-[EGF-like domain protein] + UDP + H(+) [RHEA:62016]
  L-seryl-[EGF-like domain protein] + UDP-alpha-D-glucose = 3-O-(beta-D-glucosyl)-L-seryl-[EGF-like domain protein] + UDP + H(+) [RHEA:58116]
  Location: Endoplasmic reticulum lumen
  Evidence for the pathway: by similarity
Member: Protein O-glucosyltransferase 3, gene Poglut3, UniProt Q566E5, EC 2.4.1.-, 2.4.2.-
  L-seryl-[EGF-like domain protein] + UDP-alpha-D-glucose = 3-O-(beta-D-glucosyl)-L-seryl-[EGF-like domain protein] + UDP + H(+) [RHEA:58116]
  L-seryl-[EGF-like domain protein] + UDP-alpha-D-xylose = 3-O-(beta-D-xylosyl)-L-seryl-[EGF-like domain protein] + UDP + H(+) [RHEA:62016]
  Location: Endoplasmic reticulum lumen
  Function: Protein glucosyltransferase that catalyzes the transfer of glucose from UDP-glucose to a serine residue within the consensus sequence peptide C-X-N-T-X-G-S-F-X-C. Can also catalyze the transfer of xylose from UDP-xylose but less efficiently. Specifically targets extracellular EGF repeats of proteins such as NOTCH1, NOTCH3, FBN1, FBN2 and LTBP1. May regulate the transport of NOTCH1 and NOTCH3 to the plasma membrane and thereby the Notch signaling pathway.
  Evidence for the pathway: by similarity
Member: Protein O-linked-mannose beta-1,2-N-acetylglucosaminyltransferase 1, gene Pomgnt1, UniProt Q5XIN7, EC 2.4.1.-
  3-O-(alpha-D-mannosyl)-L-threonyl-[protein] + UDP-N-acetyl-alpha-D-glucosamine = 3-O-(N-acetyl-beta-D-glucosaminyl-(1->2)-alpha-D-mannosyl)-L-threonyl-[protein] + UDP + H(+) [RHEA:54128]
  Cofactors: Mn(2+)
  Location: Golgi apparatus membrane; Single-pass type II membrane protein
  Function: Participates in O-mannosyl glycosylation by catalyzing the addition of N-acetylglucosamine to O-linked mannose on glycoproteins. Catalyzes the synthesis of the GlcNAc(beta1-2)Man(alpha1-)O-Ser/Thr moiety on alpha-dystroglycan and other O-mannosylated proteins, providing the necessary basis for the addition of further carbohydrate moieties. Is specific for alpha linked terminal mannose.
  Evidence for the pathway: by similarity
Member: Protein O-linked-mannose beta-1,4-N-acetylglucosaminyltransferase 2, gene Pomgnt2, UniProt Q5NDF0, EC 2.4.1.312
  3-O-(alpha-D-mannosyl)-L-threonyl-[protein] + UDP-N-acetyl-alpha-D-glucosamine = 3-O-(N-acetyl-beta-D-glucosaminyl-(1->4)-alpha-D-mannosyl)-L-threonyl-[protein] + UDP + H(+) [RHEA:37663]
  Location: Endoplasmic reticulum membrane; Single-pass type II membrane protein
  Function: O-linked mannose beta-1,4-N-acetylglucosaminyltransferase that transfers UDP-N-acetyl-D-glucosamine to the 4-position of the mannose to generate N-acetyl-D-glucosamine-beta-1,4-O-D-mannosylprotein. Involved in the biosynthesis of the phosphorylated O-mannosyl trisaccharide (N-acetylgalactosamine-beta-3-N-acetylglucosamine-beta-4-(phosphate-6-)mannose), a carbohydrate structure present in alpha-dystroglycan (DAG1), which is required for binding laminin G-like domain-containing extracellular proteins with high affinity (By similarity).
  Evidence for the pathway: by similarity
Member: Protein O-mannosyl-transferase 1, gene Pomt1, UniProt Q99PR0, EC 2.4.1.109
  a di-trans,poly-cis-dolichyl beta-D-mannosyl phosphate + L-seryl-[protein] = 3-O-(alpha-D-mannosyl)-L-seryl-[protein] + a di-trans,poly-cis-dolichyl phosphate + H(+) [RHEA:17377]
  a di-trans,poly-cis-dolichyl beta-D-mannosyl phosphate + L-threonyl-[protein] = 3-O-(alpha-D-mannosyl)-L-threonyl-[protein] + a di-trans,poly-cis-dolichyl phosphate + H(+) [RHEA:53396]
  Location: Endoplasmic reticulum membrane; Multi-pass membrane protein
  Function: Transfers mannosyl residues to the hydroxyl group of serine or threonine residues. Coexpression of both POMT1 and POMT2 is necessary for enzyme activity, expression of either POMT1 or POMT2 alone is insufficient. Essentially dedicated to O-mannosylation of alpha-DAG1 and few other proteins but not of cadherins and protocaherins.
Member: Dolichyl-diphosphooligosaccharide--protein glycosyltransferase subunit 1, gene Rpn1, UniProt P07153
  Location: Endoplasmic reticulum membrane; Single-pass type I membrane protein
  Function: Subunit of the oligosaccharyl transferase (OST) complex that catalyzes the initial transfer of a defined glycan (Glc(3)Man(9)GlcNAc(2) in eukaryotes) from the lipid carrier dolichol-pyrophosphate to an asparagine residue within an Asn-Xaa-Ser/Thr consensus motif in nascent polypeptide chains, the first step in protein N-glycosylation. N-glycosylation occurs cotranslationally and the complex associates with the Sec61 complex at the channel-forming translocon complex that mediates protein translocation across the endoplasmic reticulum (ER). All subunits are required for a maximal enzyme activity.
  Evidence for the pathway: by similarity
Member: Dolichyl-diphosphooligosaccharide--protein glycosyltransferase subunit 2, gene Rpn2, UniProt P25235
  Location: Endoplasmic reticulum. Endoplasmic reticulum membrane; Multi-pass membrane protein
  Function: Subunit of the oligosaccharyl transferase (OST) complex that catalyzes the initial transfer of a defined glycan (Glc(3)Man(9)GlcNAc(2) in eukaryotes) from the lipid carrier dolichol-pyrophosphate to an asparagine residue within an Asn-Xaa-Ser/Thr consensus motif in nascent polypeptide chains, the first step in protein N-glycosylation. N-glycosylation occurs cotranslationally and the complex associates with the Sec61 complex at the channel-forming translocon complex that mediates protein translocation across the endoplasmic reticulum (ER). All subunits are required for a maximal enzyme activity.
  Evidence for the pathway: by similarity
Member: Polyprenal reductase, gene Srd5a3, UniProt Q5RJM1, EC 1.3.1.94, 1.3.1.22
  a di-trans,poly-cis-polyprenal + NADPH + H(+) => a di-trans,poly-cis-dolichal + NADP(+) [RHEA:80727]
  a 3-oxo-Delta(4)-steroid + NADPH + H(+) => a 3-oxo-5alpha-steroid + NADP(+) [RHEA:54384]
  5alpha-androstan-3,17-dione + NADP(+) => androst-4-ene-3,17-dione + NADPH + H(+) [RHEA:50816]
  testosterone + NADPH + H(+) => 17beta-hydroxy-5alpha-androstan-3-one + NADP(+) [RHEA:50820]
  Location: Endoplasmic reticulum membrane; Multi-pass membrane protein
  Function: Plays a key role in early steps of protein N-linked glycosylation by being involved in the conversion of polyprenol into dolichol (PubMed:8486680). Acts as a polyprenal reductase that mediates the reduction of polyprenal into dolichal in a NADP-dependent mechanism (By similarity). Dolichols are required for the synthesis of dolichol-linked monosaccharides and the oligosaccharide precursor used for N-glycosylation (PubMed:8486680). Also able to convert testosterone (T) into 5-alpha-dihydrotestosterone (DHT) (By similarity).
  Evidence for the pathway: experimental (PMID:8486680)
Member: CMP-N-acetylneuraminate-beta-galactosamide-alpha-2,3-sialyltransferase 2, gene St3gal2, UniProt Q11205, EC 2.4.3.4, 2.4.3.2
  a beta-D-galactosyl-(1->3)-N-acetyl-alpha-D-galactosaminyl derivative + CMP-N-acetyl-beta-neuraminate => an N-acetyl-alpha-neuraminyl-(2->3)-beta-D-galactosyl-(1->3)-N-acetyl-alpha-D-galactosaminyl derivative + CMP + H(+) [RHEA:21616] PMID:8144500
  a ganglioside GM1 (d18:1(4E)) + CMP-N-acetyl-beta-neuraminate => a ganglioside GD1a (d18:1(4E)) + CMP + H(+) [RHEA:18021] PMID:8144500
  ganglioside GM1 (d18:1(4E)/18:0) + CMP-N-acetyl-beta-neuraminate => ganglioside GD1a (18:1(4E)/18:0) + CMP + H(+) [RHEA:48248] PMID:8144500
  a ganglioside GA1 + CMP-N-acetyl-beta-neuraminate => a ganglioside GM1b + CMP + H(+) [RHEA:48244] PMID:8144500
  a ganglioside GA1 (d18:1(4E)) + CMP-N-acetyl-beta-neuraminate => a ganglioside GM1b (d18:1(4E)) + CMP + H(+) [RHEA:47560] PMID:8144500
  a globoside GalGb4Cer + CMP-N-acetyl-beta-neuraminate => a globoside MSGG + CMP + H(+) [RHEA:65372]
  Location: Golgi apparatus, Golgi stack membrane; Single-pass type II membrane protein. Secreted
  Function: A beta-galactoside alpha2-3 sialyltransferase primarily involved in terminal sialylation of ganglio and globo series glycolipids (PubMed:8144500). Catalyzes the transfer of sialic acid (N-acetyl-neuraminic acid; Neu5Ac) from the nucleotide sugar donor CMP-Neu5Ac onto acceptor Galbeta-(1->3)-GalNAc-terminated glycoconjugates through an alpha2-3 linkage. Sialylates GM1/GM1a, GA1/asialo-GM1 gangliosides to form GD1a and GM1b, respectively (PubMed:8144500). Together with ST3GAL3, primarily responsible for biosynthesis of brain gangliosides that function as ligand for myelin-associated glycoprotein MAG on axons, regulating MAG expression and axonal myelin stability and regeneration (By similarity). Responsible for the sialylation of the pluripotent stem cell- and cancer stem cell-associated antigen SSEA3, forming SSEA4 (By similarity). Sialylates with low efficiency asialofetuin, presumably onto O-glycosidically linked Galbeta-(1->3)-GalNAc-O-Ser (PubMed:8144500).
  Evidence for the pathway: curator inference (PMID:8144500)
Member: CMP-N-acetylneuraminate-beta-1,4-galactoside alpha-2,3-sialyltransferase, gene St3gal3, UniProt Q02734, EC 2.4.3.6
  a beta-D-galactosyl-(1->4)-N-acetyl-beta-D-glucosaminyl derivative + CMP-N-acetyl-beta-neuraminate = an N-acetyl-alpha-neuraminyl-(2->3)-beta-D-galactosyl-(1->4)-N-acetyl-beta-D-glucosaminyl derivative + CMP + H(+) [RHEA:52316]
  Location: Golgi apparatus, Golgi stack membrane; Single-pass type II membrane protein. Secreted
Member: CMP-N-acetylneuraminate-beta-galactosamide-alpha-2,3-sialyltransferase 4, gene St3gal4, UniProt P61131, EC 2.4.3.2, 2.4.3.4, 2.4.3.6
  a beta-D-galactosyl-(1->3)-N-acetyl-beta-D-galactosaminyl derivative + CMP-N-acetyl-beta-neuraminate => an N-acetyl-alpha-neuraminyl-(2->3)-beta-D-galactosyl-(1->3)-N-acetyl-beta-D-galactosaminyl derivative + CMP + H(+) [RHEA:52380]
  a beta-D-galactosyl-(1->3)-N-acetyl-alpha-D-galactosaminyl derivative + CMP-N-acetyl-beta-neuraminate => an N-acetyl-alpha-neuraminyl-(2->3)-beta-D-galactosyl-(1->3)-N-acetyl-alpha-D-galactosaminyl derivative + CMP + H(+) [RHEA:21616]
  a beta-D-galactosyl-(1->4)-N-acetyl-beta-D-glucosaminyl derivative + CMP-N-acetyl-beta-neuraminate => an N-acetyl-alpha-neuraminyl-(2->3)-beta-D-galactosyl-(1->4)-N-acetyl-beta-D-glucosaminyl derivative + CMP + H(+) [RHEA:52316]
  a ganglioside GM1 (d18:1(4E)) + CMP-N-acetyl-beta-neuraminate => a ganglioside GD1a (d18:1(4E)) + CMP + H(+) [RHEA:18021]
  a ganglioside GA1 (d18:1(4E)) + CMP-N-acetyl-beta-neuraminate => a ganglioside GM1b (d18:1(4E)) + CMP + H(+) [RHEA:47560]
  a ganglioside GT1c (d18:1(4E)) + CMP-N-acetyl-beta-neuraminate => a ganglioside GQ1c (d18:1(4E)) + CMP + H(+) [RHEA:47588] PMID:7798936
  a neolactoside nLc4Cer + CMP-N-acetyl-beta-neuraminate => a neolactoside IV(3)-alpha-NeuAc-nLc4Cer + CMP + H(+) [RHEA:65432]
  a neolactoside nLc4Cer(d18:1(4E)) + CMP-N-acetyl-beta-neuraminate => a neolactoside IV(3)-alpha-NeuAc-nLc4Cer(d18:1(4E)) + CMP + H(+) [RHEA:18913]
  Location: Golgi apparatus, Golgi stack membrane; Single-pass type II membrane protein
  Evidence for the pathway: by similarity
Member: Beta-galactoside alpha-2,6-sialyltransferase 1, gene St6gal1, UniProt P13721, EC 2.4.3.1
  a beta-D-galactoside + CMP-N-acetyl-beta-neuraminate => an N-acetyl-alpha-neuraminyl-(2->6)-beta-D-galactosyl derivative + CMP + H(+) [RHEA:52104] PMID:11278697, PMID:24155237, PMID:3121604
  an N(4)-{beta-D-Gal-(1->4)-beta-D-GlcNAc-(1->2)-alpha-D-Man-(1->3)-[beta-D-Gal-(1->4)-beta-D-GlcNAc-(1->2)-alpha-D-Man-(1->6)]-beta-D-Man-(1->4)-beta-D-GlcNAc-(1->4)-[alpha-L-Fuc-(1->6)]-beta-D-GlcNAc}-L-asparaginyl-[protein] + CMP-N-acetyl-beta-neuraminate => an N(4)-{alpha-Neu5Ac-(2->6)-beta-D-Gal-(1->4)-beta-D-GlcNAc-(1->2)-alpha-D-Man-(1->3)-[beta-D-Gal-(1->4)-beta-D-GlcNAc-(1->2)-alpha-D-Man-(1->6)]-beta-D-Man-(1->4)-beta-D-GlcNAc-(1->4)-[alpha-L-Fuc-(1->6)]-beta-D-GlcNAc}-L-asparaginyl-[protein] + CMP + H(+) [RHEA:83927]
  an N(4)-{alpha-Neu5Ac-(2->6)-beta-D-Gal-(1->4)-beta-D-GlcNAc-(1->2)-alpha-D-Man-(1->3)-[beta-D-Gal-(1->4)-beta-D-GlcNAc-(1->2)-alpha-D-Man-(1->6)]-beta-D-Man-(1->4)-beta-D-GlcNAc-(1->4)-[alpha-L-Fuc-(1->6)]-beta-D-GlcNAc}-L-asparaginyl-[protein] + CMP-N-acetyl-beta-neuraminate => an N(4)-{alpha-Neu5Ac-(2->6)-beta-D-Gal-(1->4)-beta-D-GlcNAc-(1->2)-alpha-D-Man-(1->3)-[alpha-Neu5Ac-(2->6)-beta-D-Gal-(1->4)-beta-D-GlcNAc-(1->2)-alpha-D-Man-(1->6)]-beta-D-Man-(1->4)-beta-D-GlcNAc-(1->4)-[alpha-L-Fuc-(1->6)]-beta-D-GlcNAc}-L-asparaginyl-[protein] + CMP + H(+) [RHEA:83931]
  an N(4)-{beta-D-GlcNAc-(1->2)-alpha-D-Man-(1->3)-[beta-D-Gal-(1->4)-beta-D-GlcNAc-(1->2)-alpha-D-Man-(1->6)]-beta-D-Man-(1->4)-beta-D-GlcNAc-(1->4)-[alpha-L-Fuc-(1->6)]-beta-D-GlcNAc}-L-asparaginyl-[protein] + CMP-N-acetyl-beta-neuraminate => an N(4)-{beta-D-GlcNAc-(1->2)-alpha-D-Man-(1->3)-[alpha-Neu5Ac-(2->6)-beta-D-Gal-(1->4)-beta-D-GlcNAc-(1->2)-alpha-D-Man-(1->6)]-beta-D-Man-(1->4)-beta-D-GlcNAc-(1->4)-[alpha-L-Fuc-(1->6)]-beta-D-GlcNAc}-L-asparaginyl-[protein] + CMP + H(+) [RHEA:85275]
  an N(4)-{beta-D-Gal-(1->4)-beta-D-GlcNAc-(1->2)-alpha-D-Man-(1->3)-[beta-D-Gal-(1->4)-beta-D-GlcNAc-(1->2)-alpha-D-Man-(1->6)]-beta-D-Man-(1->4)-beta-D-GlcNAc-(1->4)-beta-D-GlcNAc}-L-asparaginyl-[protein] + CMP-N-acetyl-beta-neuraminate => an N(4)-{alpha-Neu5Ac-(2->6)-beta-D-Gal-(1->4)-beta-D-GlcNAc-(1->2)-alpha-D-Man-(1->3)-[beta-D-Gal-(1->4)-beta-D-GlcNAc-(1->2)-alpha-D-Man-(1->6)]-beta-D-Man-(1->4)-beta-D-GlcNAc-(1->4)-beta-D-GlcNAc}-L-asparaginyl-[protein] + CMP + H(+) [RHEA:82947]
  an N(4)-{alpha-Neu5Ac-(2->6)-beta-D-Gal-(1->4)-beta-D-GlcNAc-(1->2)-alpha-D-Man-(1->3)-[beta-D-Gal-(1->4)-beta-D-GlcNAc-(1->2)-alpha-D-Man-(1->6)]-beta-D-Man-(1->4)-beta-D-GlcNAc-(1->4)-beta-D-GlcNAc}-L-asparaginyl-[protein] + CMP-N-acetyl-beta-neuraminate => an N(4)-{alpha-Neu5Ac-(2->6)-beta-D-Gal-(1->4)-beta-D-GlcNAc-(1->2)-alpha-D-Man-(1->3)-[alpha-Neu5Ac-(2->6)-beta-D-Gal-(1->4)-beta-D-GlcNAc-(1->2)-alpha-D-Man-(1->6)]-beta-D-Man-(1->4)-beta-D-GlcNAc-(1->4)-beta-D-GlcNAc}-L-asparaginyl-[protein] + CMP + H(+) [RHEA:84119]
  an N(4)-{beta-D-GlcNAc-(1->2)-alpha-D-Man-(1->3)-[beta-D-GlcNAc-(1->4)]-[beta-D-Gal-(1->4)-beta-D-GlcNAc-(1->2)-alpha-D-Man-(1->6)]-beta-D-Man-(1->4)-beta-D-GlcNAc-(1->4)-[alpha-L-Fuc-(1->6)]-beta-D-GlcNAc}-L-asparaginyl-[protein] + CMP-N-acetyl-beta-neuraminate => an N(4)-{beta-D-GlcNAc-(1->2)-alpha-D-Man-(1->3)-[beta-D-GlcNAc-(1->4)]-[alpha-Neu5Ac-(2->6)-beta-D-Gal-(1->4)-beta-D-GlcNAc-(1->2)-alpha-D-Man-(1->6)]-beta-D-Man-(1->4)-beta-D-GlcNAc-(1->4)-[alpha-L-Fuc-(1->6)]-beta-D-GlcNAc}-L-asparaginyl-[protein] + CMP + H(+) [RHEA:85395]
  an N(4)-{beta-D-Gal-(1->4)-beta-D-GlcNAc-(1->2)-alpha-D-Man-(1->3)-[beta-D-GlcNAc-(1->4)]-[beta-D-Gal-(1->4)-beta-D-GlcNAc-(1->2)-alpha-D-Man-(1->6)]-beta-D-Man-(1->4)-beta-D-GlcNAc-(1->4)-[alpha-L-Fuc-(1->6)]-beta-D-GlcNAc}-L-asparaginyl-[protein] + CMP-N-acetyl-beta-neuraminate => an N(4)-{alpha-Neu5Ac-(2->6)-beta-D-Gal-(1->4)-beta-D-GlcNAc-(1->2)-alpha-D-Man-(1->3)-[beta-D-GlcNAc-(1->4)]-[beta-D-Gal-(1->4)-beta-D-GlcNAc-(1->2)-alpha-D-Man-(1->6)]-beta-D-Man-(1->4)-beta-D-GlcNAc-(1->4)-[alpha-L-Fuc-(1->6)]-beta-D-GlcNAc}-L-asparaginyl-[protein] + CMP + H(+) [RHEA:84035]
  an N(4)-{beta-D-Gal-(1->4)-beta-D-GlcNAc-(1->2)-alpha-D-Man-(1->3)-[beta-D-GlcNAc-(1->4)]-[alpha-Neu5Ac-(2->3)-beta-D-Gal-(1->4)-beta-D-GlcNAc-(1->2)-alpha-D-Man-(1->6)]-beta-D-Man-(1->4)-beta-D-GlcNAc-(1->4)-[alpha-L-Fuc-(1->6)]-beta-D-GlcNAc}-L-asparaginyl-[protein] + CMP-N-acetyl-beta-neuraminate => an N(4)-{alpha-Neu5Ac-(2->6)-beta-D-Gal-(1->4)-beta-D-GlcNAc-(1->2)-alpha-D-Man-(1->3)-[beta-D-GlcNAc-(1->4)]-[alpha-Neu5Ac-(2->3)-beta-D-Gal-(1->4)-beta-D-GlcNAc-(1->2)-alpha-D-Man-(1->6)]-beta-D-Man-(1->4)-beta-D-GlcNAc-(1->4)-[alpha-L-Fuc-(1->6)]-beta-D-GlcNAc}-L-asparaginyl-[protein] + CMP + H(+) [RHEA:85403]
  an N(4)-{alpha-Neu5Ac-(2->6)-beta-D-Gal-(1->4)-beta-D-GlcNAc-(1->2)-alpha-D-Man-(1->3)-[beta-D-GlcNAc-(1->4)]-[beta-D-Gal-(1->4)-beta-D-GlcNAc-(1->2)-alpha-D-Man-(1->6)]-beta-D-Man-(1->4)-beta-D-GlcNAc-(1->4)-[alpha-L-Fuc-(1->6)]-beta-D-GlcNAc}-L-asparaginyl-[protein] + CMP-N-acetyl-beta-neuraminate => an N(4)-{alpha-Neu5Ac-(2->6)-beta-D-Gal-(1->4)-beta-D-GlcNAc-(1->2)-alpha-D-Man-(1->3)-[beta-D-GlcNAc-(1->4)]-[alpha-Neu5Ac-(2->6)-beta-D-Gal-(1->4)-beta-D-GlcNAc-(1->2)-alpha-D-Man-(1->6)]-beta-D-Man-(1->4)-beta-D-GlcNAc-(1->4)-[alpha-L-Fuc-(1->6)]-beta-D-GlcNAc}-L-asparaginyl-[protein] + CMP + H(+) [RHEA:84039]
  Location: Golgi apparatus, Golgi stack membrane; Single-pass type II membrane protein. Secreted
  Evidence for the pathway: experimental (PMID:3121604)
Member: Alpha-N-acetylgalactosaminide alpha-2,6-sialyltransferase 3, gene St6galnac3, UniProt Q64686, EC 2.4.3.7
  an alpha-Neu5Ac-(2->3)-beta-D-Gal-(1->3)-D-GlcNAc derivative + CMP-N-acetyl-beta-neuraminate => an alpha-Neu5Ac-(2->3)-beta-D-Gal-(1->3)-[alpha-Neu5Ac-(2->6)]-D-GlcNAc derivative + CMP + H(+) [RHEA:53896] PMID:8631773
  a ganglioside GM1b + CMP-N-acetyl-beta-neuraminate => a ganglioside GD1alpha + CMP + H(+) [RHEA:48316] PMID:8631773
  a ganglioside GM1b (d18:1(4E)) + CMP-N-acetyl-beta-neuraminate => a ganglioside GD1alpha (d18:1(4E)) + CMP + H(+) [RHEA:41968]
  a globoside MSGG + CMP-N-acetyl-beta-neuraminate => a globoside DSGG + CMP + H(+) [RHEA:56088]
  3-O-[alpha-Neu5Ac-(2->3)-beta-D-Gal-(1->3)-alpha-D-GalNAc]-L-Ser-[protein] + CMP-N-acetyl-beta-neuraminate => a 3-O-{alpha-Neu5Ac-(2->3)-beta-D-Gal-(1->3)-[alpha-Neu5Ac-(2->6)]-alpha-D-GalNAc}-L-seryl-[protein] + CMP + H(+) [RHEA:65280]
  3-O-[alpha-Neu5Ac-(2->3)-beta-D-Gal-(1->3)-alpha-D-GalNAc]-L-Thr-[protein] + CMP-N-acetyl-beta-neuraminate => a 3-O-{alpha-Neu5Ac-(2->3)-beta-D-Gal-(1->3)-[alpha-Neu5Ac-(2->6)]-alpha-D-GalNAc}-L-threonyl-[protein] + CMP + H(+) [RHEA:65284]
  Location: Golgi apparatus membrane; Single-pass type II membrane protein
  Evidence for the pathway: curator inference (PMID:8631773)
Member: Alpha-2,8-sialyltransferase 8B, gene St8sia2, UniProt Q07977, EC 2.4.3.-
  [N-acetyl-alpha-D-neuraminosyl-(2->8)](n) + CMP-N-acetyl-beta-neuraminate => [N-acetyl-alpha-D-neuraminosyl-(2->8)](n+1) + CMP + H(+) [RHEA:77367]
  Location: Golgi apparatus membrane; Single-pass type II membrane protein. Secreted. Cell membrane
  Evidence for the pathway: by similarity
Member: Alpha-2,8-sialyltransferase 8E, gene St8sia5, UniProt Q6ZXC8, EC 2.4.99.-
  a ganglioside GT1b (d18:1(4E)) + CMP-N-acetyl-beta-neuraminate => a ganglioside GQ1b (d18:1(4E)) + CMP + H(+) [RHEA:41772] PMID:1606358
  a ganglioside GQ1c (d18:1(4E)) + CMP-N-acetyl-beta-neuraminate => a ganglioside GP1c (d18:1(4E)) + CMP + H(+) [RHEA:47592] PMID:1606358
  a ganglioside GD3 (d18:1(4E)) + CMP-N-acetyl-beta-neuraminate => a ganglioside GT3 (d18:1(4E)) + CMP + H(+) [RHEA:41764] PMID:1606358
  a ganglioside GD1a (d18:1(4E)) + CMP-N-acetyl-beta-neuraminate => a ganglioside GT1a (d18:1(4E)) + CMP + H(+) [RHEA:41768]
  a ganglioside GM1b (d18:1(4E)) + CMP-N-acetyl-beta-neuraminate => a ganglioside GD1c (d18:1(4E)) + CMP + H(+) [RHEA:47576]
  Location: Golgi apparatus membrane; Single-pass type II membrane protein
  Function: Involved in the synthesis of gangliosides GD1c, GT1a, GQ1b, GP1c and GT3 from GD1a, GT1b, GM1b and GD3 respectively.
  Evidence for the pathway: experimental (PMID:1606358)
Member: UDP-glucose:glycoprotein glucosyltransferase 1, gene Uggt1, UniProt Q9JLA3, EC 2.4.1.-
  N(4)-(alpha-D-Man-(1->2)-alpha-D-Man-(1->2)-alpha-D-Man-(1->3)-[alpha-D-Man-(1->2)-alpha-D-Man-(1->3)-[alpha-D-Man-(1->2)-alpha-D-Man-(1->6)]-alpha-D-Man-(1->6)]-beta-D-Man-(1->4)-beta-D-GlcNAc-(1->4)-beta-D-GlcNAc)-L-asparaginyl-[protein] (N-glucan mannose isomer 9A1,2,3B1,2,3) + UDP-alpha-D-glucose = N(4)-(alpha-D-Glc-(1->3)-alpha-D-Man-(1->2)-alpha-D-Man-(1->2)-alpha-D-Man-(1->3)-[alpha-D-Man-(1->2)-alpha-D-Man-(1->3)-[alpha-D-Man-(1->2)-alpha-D-Man-(1->6)]-alpha-D-Man-(1->6)]-beta-D-Man-(1->4)-beta-D-GlcNAc-(1->4)-beta-D-GlcNAc)-L-asparaginyl-[protein] + UDP + H(+) [RHEA:61304] PMID:1533626
  Cofactors: Ca(2+)
  Location: Endoplasmic reticulum lumen. Endoplasmic reticulum-Golgi intermediate compartment
  Function: Recognizes glycoproteins with minor folding defects. Reglucosylates single N-glycans near the misfolded part of the protein, thus providing quality control for protein folding in the endoplasmic reticulum. Reglucosylated proteins are recognized by calreticulin for recycling to the endoplasmic reticulum and refolding or degradation.
  Evidence for the pathway: experimental (PMID:1533626)

Pathway: protein glycosylation (protein modification) in Rattus norvegicus (Rat). (part 3 of 3)
